Guanosine Monophosphate
Canis lupus familiaris, Comparative Toxicogenomics Database, MeSH D006157

Effects on cell and tissue processes:
- Guanosine Monophosphate results in increased cell death, in Liver, Hepatocytes (PMID 25660481)
- Guanosine Monophosphate affects cell growth, in Bone Marrow, Mesoderm, Enterocytes, Cells, Cultured (PMID 25976427)
- Guanosine Monophosphate affects cell growth, in Bone Marrow, Mesoderm, Stem Cells, Cells, Cultured (PMID 25976427)
- [Guanosine Monophosphate co-treated with Inosine Monophosphate] affects cell growth, in Bone Marrow, Mesoderm, Enterocytes, Cells, Cultured (PMID 25976427)
- [Guanosine Monophosphate co-treated with Inosine Monophosphate] affects cell growth, in Bone Marrow, Mesoderm, Stem Cells, Cells, Cultured (PMID 25976427)
- [Guanosine Monophosphate co-treated with Inosine Monophosphate] results in decreased cell population proliferation, in Kidney Tubules, Proximal, Cells, Cultured (PMID 25458622)
- Guanosine Monophosphate results in decreased cell population proliferation, in Kidney Tubules, Proximal, Cells, Cultured (PMID 25458622)
